RHEA:53092: 2-hydroxy-17beta-estradiol + S-adenosyl-L-methionine = 2-hydroxy-3-methoxy-17beta-estradiol + S-adenosyl-L-homocysteine + H(+)

Left side:
- 2-hydroxy-17beta-estradiol [2-hydroxy-17β-estradiol]: CHEBI:28744; formula C18H24O3, charge 0; SMILES C[C@]12CC[C@@H]3c4cc(O)c(O)cc4CC[C@H]3[C@@H]1CC[C@@H]2O
- S-adenosyl-L-methionine [S-adenosyl-L-methionine zwitterion]: CHEBI:59789; formula C15H23N6O5S, charge 1; SMILES C[S+](CC[C@H]([NH3+])C(=O)[O-])C[C@H]1O[C@@H](n2cnc3c(N)ncnc32)[C@H](O)[C@@H]1O
Right side:
- 2-hydroxy-3-methoxy-17beta-estradiol [2-hydroxyestradiol 3-methyl ether]: CHEBI:89268; formula C19H26O3, charge 0; SMILES COc1cc2c(cc1O)[C@H]1CC[C@]3(C)[C@@H](O)CC[C@H]3[C@@H]1CC2
- S-adenosyl-L-homocysteine [S-adenosyl-L-homocysteine zwitterion]: CHEBI:57856; formula C14H20N6O5S, charge 0; SMILES Nc1ncnc2c1ncn2[C@@H]1O[C@H](CSCC[C@H]([NH3+])C(=O)[O-])[C@@H](O)[C@H]1O
- H(+) [hydron]: CHEBI:15378; formula H, charge 1; SMILES [H+]
Reaction SMILES (left to right): [H][C@@]12CCC3=C(C=C(O)C(O)=C3)[C@@]1([H])CC[C@]1(C)[C@@H](O)CC[C@@]21[H].C[S+](CC[C@H]([NH3+])C(=O)[O-])C[C@H]1O[C@@H](N2C=NC3=C2N=CN=C3N)[C@H](O)[C@@H]1O>>[H][C@@]12CCC3=CC(OC)=C(O)C=C3[C@@]1([H])CC[C@]1(C)[C@@H](O)CC[C@@]21[H].NC1=NC=NC2=C1N=CN2[C@@H]1O[C@H](CSCC[C@H]([NH3+])C(=O)[O-])[C@@H](O)[C@H]1O.[H+]
Status: approved, chemically balanced.

Enzymes curated in Swiss-Prot (6 proteins, 6 organisms):
- Homo sapiens (Human): COMT, Catechol O-methyltransferase (P21964; physiological direction left-to-right; experimental; PMID:11559542)
- Bos taurus (Bovine): COMT, Catechol O-methyltransferase (A7MBI7; physiological direction left-to-right; by similarity)
- Equus caballus (Horse): COMT, Catechol O-methyltransferase (Q5H879; physiological direction left-to-right; by similarity)
- Mus musculus (Mouse): Comt, Catechol O-methyltransferase (O88587; physiological direction left-to-right; by similarity)
- Rattus norvegicus (Rat): Comt, Catechol O-methyltransferase (P22734; physiological direction left-to-right; by similarity)
- Sus scrofa (Pig): COMT, Catechol O-methyltransferase (Q99028; physiological direction left-to-right; by similarity)

Literature: PMID:11559542
